A human signalling or metabolic network element (an asterisk marks a variant)

Definition
CXCL12 -> CXCR4 -> GNA12/13 -> (ARHGEF12,ARHGEF1)

Steps
(1) CXCL12 activates CXCR4.
(2) CXCR4 activates GNA12/13 (GNA12, GNA13).
(3) GNA12/13 activates (ARHGEF12,ARHGEF1).

Genes
* CXCL12; C-X-C motif chemokine ligand 12 (GeneID 6387)
* CXCR4; C-X-C motif chemokine receptor 4 (GeneID 7852)
* GNA12; G protein subunit alpha 12 (GeneID 2768)
* GNA13; G protein subunit alpha 13 (GeneID 10672)
* ARHGEF12; Rho guanine nucleotide exchange factor 12 (GeneID 23365)
* ARHGEF1; Rho guanine nucleotide exchange factor 1 (GeneID 9138)

This network is CXCR4-GNA12/13 signaling pathway.
KEGG network element N01768, Homo sapiens
Type: Reference

Network maps
* Chemokine signaling (nt06533)

Pathways
* Regulation of actin cytoskeleton (hsa04810)

References
* Juneja J and Casey PJ. Role of G12 proteins in oncogenesis and metastasis. Br J Pharmacol 158:32-40 (2009) doi:10.1111/j.1476-5381.2009.00180.x
* Tan W et al. The Galpha13-Rho signaling axis is required for SDF-1-induced migration through CXCR4. J Biol Chem 281:39542-9 (2006) doi:10.1074/jbc.M609062200
